MNXR179462: RXN-5242

Reaction: ent-kaur-16-en-19-al + NADP(+) = ent-kaur-16-en-19-ol + O2 + NADPH
Not balanced or not checked.
Compounds:
- ent-kaur-16-en-19-al (MNXM1364076; chebi:15418), C20H30O, charge 0, SMILES C=C1C[C@@]23CC[C@H]4[C@@](C)(CCC[C@@]4(C)C=O)[C@@H]2CC[C@@H]1C3
- NADP(+) (MNXM5; chebi:58349), C21H25N7O17P3, charge -3, SMILES NC(=O)C1=CC=C[N+]([C@@H]2O[C@H](COP(=O)([O-])OP(=O)([O-])OC[C@H]3O[C@@H](N4C=NC5=C4N=CN=C5N)[C@H](OP(=O)([O-])[O-])[C@@H]3O)[C@@H](O)[C@H]2O)=C1
- ent-kaur-16-en-19-ol (MNXM1364078; chebi:15416), C20H32O, charge 0, SMILES C=C1C[C@@]23CC[C@@H]4[C@](C)(CO)CCC[C@@]4(C)[C@@H]2CC[C@@H]1C3
- O2 (MNXM735438; chebi:15379), O2, charge 0, SMILES O=O
- NADPH (MNXM738702; chebi:57783), C21H26N7O17P3, charge -4, SMILES NC(=O)C1=CN([C@@H]2O[C@H](COP(=O)([O-])OP(=O)([O-])OC[C@H]3O[C@@H](N4C=NC5=C4N=CN=C5N)[C@H](OP(=O)([O-])[O-])[C@@H]3O)[C@@H](O)[C@H]2O)C=CC1

The same reaction in each source database:
- ModelSEED rxn30850 (RXN-5242; reac_809): NADPH + O2 + Kaurenol = NADP + Kaurenal
